Relations between molecules in a Homo sapiens pathway from NCI Pathway Interaction Database.
Pathway Commons derived these pairs by rule from the database's reactions. Any PMIDs belong to those reactions, and may not test the pair.

- GTP affects NFKB1, NFKBIA, RELA [PMID 10688673, 11319224].
- Each of BCL10, MALT1 changes the state of IKBKG [PMID 8638164, 9744859, 10094049, 10606001, 10807933, 10838074 and 23 more].
- BIRC2 changes the state of IKBKG [PMID 1381359, 12867425, 16418393, 17562858, 17947236, 18079694 and 3 more].
- CHUK changes the state of NFKB1 [PMID 7739562, 7878466, 8601309, 9135156, 9150141, 9252186 and 40 more]; NFKBIA [PMID 7479976, 7739562, 7796813, 7878466, 8550590, 8601309 and 145 more]; RELA [PMID 7739562, 7878466, 8601309, 9135156, 9150141, 9252186 and 199 more].
- CYLD changes the state of IKBKG [PMID 12917691, 15620648, 16603398, 17006537, 17562858, 20005846 and 3 more].
- IKBKB changes the state of NFKB1 [PMID 7739562, 7878466, 8601309, 9135156, 9150141, 9252186 and 41 more]; NFKBIA [PMID 7479976, 7739562, 7796813, 7878466, 8550590, 8601309 and 151 more]; RELA [PMID 7739562, 7878466, 8601309, 9135156, 9150141, 9252186 and 216 more].
- IKBKG changes the state of NFKB1 [PMID 7739562, 7878466, 8601309, 9135156, 9150141, 9252186 and 30 more]; NFKBIA [PMID 7739562, 7878466, 8601309, 9135156, 9150141, 9252186 and 31 more]; RELA [PMID 7739562, 7878466, 8601309, 9135156, 9150141, 9252186 and 24 more].
- NOD2 changes the state of IKBKG [PMID 8638164, 9744859, 10094049, 10606001, 10807933, 10838074 and 19 more].
- PRKCA changes the state of NFKBIA [PMID 7739562, 7878466, 9150141, 9660950, 10521409, 15218148 and 1 more].
- Each of RAN, XPO1 changes the state of NFKB1, NFKBIA, RELA [PMID 10688673, 11319224].
- RIPK2 changes the state of IKBKG [PMID 8614802, 8638164, 9744859, 10094049, 10433815, 10606001 and 31 more].
- TNF changes the state of IKBKB [PMID 7532385, 9430227, 10795740, 10958661, 11429546, 11461927 and 6 more]; IKBKG [PMID 7534305, 9374527, 9430227, 10795740, 10802230, 10958661 and 9 more].
- TNFRSF1A changes the state of IKBKB, IKBKG [PMID 9430227, 10795740, 10958661, 11429546, 11461927, 15218148 and 2 more].
- TRAF6 changes the state of IKBKG [PMID 1381359, 8614802, 8638164, 9008162, 9689078, 9744859 and 56 more].
- UBE2D3 changes the state of IKBKG [PMID 12867425].
- CHUK controls phosphorylation of NFKB1 [PMID 7739562, 7878466, 9150141, 9660950, 10469655, 10521409 and 10 more]; NFKBIA [PMID 7479976, 7739562, 7796813, 7878466, 8550590, 8601309 and 138 more]; RELA [PMID 7739562, 7878466, 9150141, 9660950, 10521409, 11259436 and 177 more].
- ERC1 controls phosphorylation of NFKB1, NFKBIA, RELA [PMID 7739562, 7878466, 9150141, 9660950, 10521409, 15218148 and 1 more].
- IKBKB controls phosphorylation of NFKB1 [PMID 7739562, 7878466, 9150141, 9660950, 10469655, 10521409 and 11 more]; NFKBIA [PMID 7479976, 7739562, 7796813, 7878466, 8550590, 8601309 and 144 more]; RELA [PMID 7739562, 7878466, 9150141, 9660950, 10521409, 11259436 and 192 more].
- IKBKG controls phosphorylation of NFKB1 [PMID 7739562, 7878466, 9150141, 9660950, 10521409, 12482991 and 2 more]; NFKBIA [PMID 7739562, 7878466, 8601309, 9135156, 9150141, 9252186 and 25 more]; RELA [PMID 7739562, 7878466, 9150141, 9660950, 10521409, 15218148 and 1 more].
- PRKCA controls phosphorylation of NFKB1, NFKBIA [PMID 7739562, 7878466, 9150141, 9660950, 10521409, 15218148 and 1 more]; RELA [PMID 7739562, 7878466, 9150141, 9660950, 10521409, 11259436 and 175 more].
- Each of RAN, XPO1 controls transport of NFKB1, NFKBIA, RELA [PMID 10688673, 11319224].
- Each of NFKB1, RELA controls expression of NFKBIA [PMID 16200195].
- Found in complexes with one another: CHUK, ERC1, IKBKB, IKBKG [PMID 9346485, 9751059, 9751060, 10893415, 11057907, 11971985 and 10 more].
- Found in complexes with one another: CHUK, IKBKB, IKBKG, PRKCA.
- Found in complexes with one another: ATM, IKBKG.
- Found in complexes with one another: BCL10, MALT1, TRAF6 [PMID 15125833, 15746428, 17098202, 17478723].
- Found in complexes with one another: NFKB1, NFKBIA, RELA [PMID 9135156, 9556555, 9738011, 9751059, 11973130, 12620219 and 6 more].
- Found in complexes with one another: BIRC2, UBE2D3.
- Found in complexes with one another: NOD2, RIPK2.
- Found in complexes with one another: RAN, XPO1 [PMID 10209022, 10786834].
- Found in complexes with one another: TNF, TNFRSF1A [PMID 8612133, 16537970, 20005846].

Genes (21): ATM, BCL10, BIRC2, CHUK, CYLD, ERC1, IKBKB, IKBKG, MALT1, NFKB1, NFKBIA, NOD2, PRKCA, RAN, RELA, RIPK2, TNF, TNFRSF1A, TRAF6, UBE2D3, XPO1
Small molecules (1): GTP

Pathway: Canonical NF-kappaB pathway